Relations of Homo sapiens MIR378D2 in Comparative Toxicogenomics Database, through Pathway Commons

MIR378D2 is affected by Lactic Acid [PMID 30851411].